Organism: Escherichia coli
Category: Metabolite Pathway / Metabolic

Description:
E. coli is able to utilize L-ascorbate (vitamin C) as the sole source of carbon under anaerobic and aerobic conditions. Ascorbic acid in the cytoplasm is processed through a spontaneous reaction with a hydrogen ion and hydrogen peroxide, producing water, dehydroascorbic acid and ascorbic acid. Dehydroascorbic acid reacts with water spontaneously producing an isomer, dehydroascorbate (bicyclic form). The compound then loses a hydrogen ion resulting in a 2,3-Diketo-L-gulonate which is then reduced through a NADH dependent 2,3 diketo-L-gulonate reductase, releasing a NAD and 3-Dehydro-L-gulonate. 3-Dehydro-L-gulonate is phosphorylated through an ATP mediated L-xylulose/3-keto-L-gulonate kinase resulting in an ADP, hydrogen ion and a 3-Keto-L-gulonate 6 phosphate. L-ascorbate can also be imported and converted to L-ascorbate-6-phosphate by the L-ascorbate PTS transporter. L-ascorbate-6-phosphate reacts with a probable L-ascorbate-6-phosphate lactonase ulaG, resulting in a 3-keto-L-gulonate 6-phosphate. The compound 3-keto-L-gulonate 6-phosphate can then be processed aerobically or anaerobically. Aerobic: 3-keto-L-gulonate 6-phosphate is decarboxylated by a 3-keto-L-gulonate-6-phosphate decarboxylase ulaD, releasing carbon dioxide and L-xylulose-5-phosphate, which is then changed into an isomer by L-ribulose-5-phosphate 3-epimerase ulaE, resulting in L-ribulose 5-phosphate. The product also changes into a different isomer through a L-ribulose-5-phosphate 4-epimerase ulaF resulting in Xylulose 5-phosphate, which is finally used as part of the pentose phosphate pathway. Anaerobic: 3-keto-L-gulonate 6-phosphate is decarboxylated by 3-keto-L-gulonate 6-phosphate decarboxylase sgbH, releasing carbon dioxide and L-xylulose-5-phosphate, which is changed into an isomer by predicted L-xylulose 5-phosphate 3-epimerase, resulting in L-ribulose 5-phosphate. The product again changes into a different isomer through a L-ribulose-5-phosphate 4-epimerase resulting in Xylulose 5-phosphate. Xylulose 5-phosphate then continues as part of the pentose phosphate pathway. Expression of the ula regulon is regulated by the L-ascorbate 6-phosphate-binding repressor UlaR and by cAMP-CRP. Under aerobic conditions, metabolism of L-ascorbate is hindered by the special reactivity and toxicity of this compound in the presence of oxygen.

Proteins:
predicted L-xylulose 5-phosphate 3-epimerase (sgbU, P37679); L-ribulose-5-phosphate 4-epimerase sgbE (sgbE, P37680); 3-keto-L-gulonate-6-phosphate decarboxylase sgbH (sgbH, P37678); L-xylulose/3-keto-L-gulonate kinase (lyxK, P37677); 2,3-diketo-L-gulonate reductase (yiaK, P37672); Phosphocarrier protein HPr (ptsH, P0AA04); Probable L-ascorbate-6-phosphate lactonase ulaG (ulaG, P39300); Ascorbate-specific phosphotransferase enzyme IIB component (ulaB, P69822); Ascorbate-specific phosphotransferase enzyme IIA component (ulaC, P69820); Ascorbate-specific permease IIC component ulaA (ulaA, P39301); L-ribulose-5-phosphate 4-epimerase ulaF (ulaF, P39306); L-ribulose-5-phosphate 3-epimerase ulaE (ulaE, P39305); 3-keto-L-gulonate-6-phosphate decarboxylase ulaD (ulaD, P39304)

Metabolites:
2,3-Diketo-L-gulonate; 3-Dehydro-L-gulonate; 3-keto-L-gulonate 6-phosphate; Adenosine diphosphate; Adenosine triphosphate; Ascorbic acid; Carbon dioxide; Dehydroascorbic acid; Hydrogen Ion; Hydrogen peroxide; L-ascorbate 6-phosphate; L-ribulose 5-phosphate; L-xylulose -5-phosphate; NAD; NADH; Water; Xylulose 5-phosphate; dehydroascorbate (bicyclic form)

Steps:
1. 2 Ascorbic acid + Hydrogen peroxide + Hydrogen Ion => 2 Ascorbic acid + 2 Water + Dehydroascorbic acid; spontaneous
2. Water + Dehydroascorbic acid => dehydroascorbate (bicyclic form); spontaneous
3. dehydroascorbate (bicyclic form) => 2,3-Diketo-L-gulonate + Hydrogen Ion; spontaneous
4. 2,3-Diketo-L-gulonate + NADH + Hydrogen Ion => 3-Dehydro-L-gulonate + NAD; enzyme: 2,3-diketo-L-gulonate reductase (yiaK); EC 1.1.1.130
5. 3-Dehydro-L-gulonate + Adenosine triphosphate => Adenosine diphosphate + Hydrogen Ion + 3-keto-L-gulonate 6-phosphate; enzyme: L-xylulose kinase (lyxK); EC 2.7.1.-
6. Hydrogen Ion + 3-keto-L-gulonate 6-phosphate => L-xylulose -5-phosphate + Carbon dioxide; enzyme: 3-keto-L-gulonate-6-phosphate decarboxylase sgbH (sgbH)
7. L-xylulose -5-phosphate => L-ribulose 5-phosphate; enzyme: L-ribulose-5-phosphate 3-epimerase ulaE (ulaE); in Cytosol
8. L-ribulose 5-phosphate => Xylulose 5-phosphate; enzyme: L-ribulose-5-phosphate 4-epimerase ulaF (ulaF); EC 5.1.3.4; in Cytosol
9. L-ribulose 5-phosphate => Xylulose 5-phosphate; enzyme: L-ribulose-5-phosphate 4-epimerase sgbE (sgbE); EC 5.1.3.4
10. L-xylulose -5-phosphate => L-ribulose 5-phosphate; enzyme: predicted L-xylulose 5-phosphate 3-epimerase (sgbU)
11. Hydrogen Ion + 3-keto-L-gulonate 6-phosphate => L-xylulose -5-phosphate + Carbon dioxide; enzyme: 3-keto-L-gulonate-6-phosphate decarboxylase ulaD (ulaD); EC 4.1.1.85
12. Ascorbic acid [Periplasmic Space] + HPr - phosphorylated [Cytosol] => L-ascorbate 6-phosphate [Cytosol] + HPr [Cytosol]; enzyme: L-ascorbate PTS permease (ulaA, ulaB, ulaC) in Inner Membrane; EC 2.7.1.-
13. Water + L-ascorbate 6-phosphate => 3-keto-L-gulonate 6-phosphate; enzyme: L-ascorbate 6-phosphate lactonase (ulaG); EC 3.1.1.-

Linked pathways:
Pentose Phosphate (SMP0000912) via Xylulose 5-phosphate

References:
PMID 11741871, PMID 12644495, PMID 14996803, PMID 18844374, PMID 7610040, PMID 9278503, PMID 8041620, PMID 16738553, PMID 14718529

Pathway: Ascorbate Metabolism (SMP0000814, PW000793)